Regulon: CRP regulon
Species: Yersinia pestis biovar Microtus str. 91001
Database: CollecTF
Regulator gene: Q7CFV3

Repressed targets (1):
- YP_3199: site GGCAAGGTGTTAGATTGATCACGTTTCCAGCA at NC_005810.1:3570247-3570278, Ad-hoc quantitative phenotype observation, Beta-gal reporter assay, DNAse footprinting, EMSA, Primer Extension assay, PMID 23647342
